1,2-Diacyl-sn-glycerol dioctadecanoyl (cpd15311) in ModelSEED biochemistry

formula C39H76O5, charge 0, mass 624.0

BiGG 12dgr180

Formed in:
- 1,2-Diacyl-sn-glycerol dioctadecanoyl [outside] <=> 1,2-Diacyl-sn-glycerol dioctadecanoyl [inside] (rxn07917)
- H2O + 1,2-dioctadecanoyl-sn-glycerol 3-phosphate <=> Phosphate + H+ + 1,2-Diacyl-sn-glycerol dioctadecanoyl (rxn09067, EC 3.1.3.4)
Consumed in:
- ATP + 1,2-Diacyl-sn-glycerol dioctadecanoyl <=> ADP + 1,2-dioctadecanoyl-sn-glycerol 3-phosphate (rxn08299, EC 2.7.1.107)
- UDP-glucose + 1,2-Diacyl-sn-glycerol dioctadecanoyl <=> UDP + H+ + Monoglucosyl-1,2 distearoylglycerol (rxn10282)